MNXR158415: Methylsterol Monooxygenase

Reaction: 4'-Carboxy-5'-Cholesta-8,24-Dien-3'-Ol (MNXM1092228) + NADP(+) (MNXM5) + H2O (WATER) = 4'-Formyl-5'-Cholesta-8,24-Dien-3'-Ol (MNXM1092232) + O2 (MNXM735438) + NADPH (MNXM738702)
Not balanced or not checked.
Compounds:
- 4'-Carboxy-5'-Cholesta-8,24-Dien-3'-Ol (MNXM1092228; biggM:M00955)
- NADP(+) (MNXM5; chebi:58349), C21H25N7O17P3, charge -3, SMILES NC(=O)C1=CC=C[N+]([C@@H]2O[C@H](COP(=O)([O-])OP(=O)([O-])OC[C@H]3O[C@@H](N4C=NC5=C4N=CN=C5N)[C@H](OP(=O)([O-])[O-])[C@@H]3O)[C@@H](O)[C@H]2O)=C1
- H2O (WATER; mnx:WATER), H2O, charge 0, SMILES [H]O[H]
- 4'-Formyl-5'-Cholesta-8,24-Dien-3'-Ol (MNXM1092232; biggM:M00959)
- O2 (MNXM735438; chebi:15379), O2, charge 0, SMILES O=O
- NADPH (MNXM738702; chebi:57783), C21H26N7O17P3, charge -4, SMILES NC(=O)C1=CN([C@@H]2O[C@H](COP(=O)([O-])OP(=O)([O-])OC[C@H]3O[C@@H](N4C=NC5=C4N=CN=C5N)[C@H](OP(=O)([O-])[O-])[C@@H]3O)[C@@H](O)[C@H]2O)C=CC1

The same reaction in each source database:
- BiGG HMR_1504 (Methylsterol Monooxygenase): H2O H2O + Nicotinamide adenine dinucleotide phosphate + 4'-Carboxy-5'-Cholesta-8,24-Dien-3'-Ol = H+ + Nicotinamide adenine dinucleotide phosphate - reduced + O2 O2 + 4'-Formyl-5'-Cholesta-8,24-Dien-3'-Ol
